Reaction: heliocide B1 = hemigossypolone-6-methyl ether + (E)-beta-ocimene
Not balanced or not checked.
Compounds:
- heliocide B1 (MNXM18313; metacycM:CPD-9745), C26H31O5, charge -1, SMILES COC1=C([O-])C(C=O)=C2C(=O)C3C(CC=C(C)C)C(C)=CCC3(C)C(=O)C2=C1C(C)C
- hemigossypolone-6-methyl ether (MNXM6286; metacycM:CPD-9750), C16H17O5, charge -1, SMILES COC1=C([O-])C(C=O)=C2C(=O)CC(C)C(=O)C2=C1C(C)C
- (E)-beta-ocimene (MNXM733891; chebi:64280), C10H16, charge 0, SMILES C=C/C(C)=C/CC=C(C)C

The same reaction in each source database:
- ModelSEED: beta-Ocimene + hemigossypolone-6-methyl ether = 2 H+ + HB1

Names: RXN-9184.c

Source identifiers: ModelSEED rxn25428
MetaNetX MNXR177441
